Organism: Drosophila melanogaster
Source: DroID transcription factor to gene interactions (part 1 of 2)

Targets from REDfly-18-JAN-11 (1):
Cp18

Targets from modENCODE-24-JAN-11 (5826):
128up, 14-3-3epsilon, 14-3-3zeta, 5PtaseI, a10, a6, AANATL4, AANATL5, AANATL6, Aasdh, Aatf, ABCB7, Abcd3, Abi, Abl, abo, Abp1, abs, Acadvl, Acat1, Acat2, Acbp1, ACC, Acer, Acf,
achi, Ack, Ack-like, Acn, ACOX1, Acox57D-p, Acp95EF, Acp98AB, Acph-1, acs, Acsl, Act42A, Act5C, Actbeta, Actn, ACXD, Acyp, Acyp2, Ada1-2, Ada3, Adar, Adat1, Adck1, Adck5, ADD1,
Adi1, AdipoR, Adk2, Adk3, adp, Adsl, Adss, Aduk, Aef1, Afg3l2, aft, Afti, ago, AGO1, AGO2, AGO3, Agpat1, Agpat2, Agpat3, Agpat4, agt, Ahcy, AhcyL1, AIF, AIMP1,
AIMP2, ais, Ak1, Ak2, Ak6, Akap200, AkhR, akirin, Akr1B, Akt, Aladin, AlaRS, alc, Ald1, Aldh-III, Alg1, Alg10, Alg12, Alg13, Alg2, Alg7, Alg9, Alh, alien, ALiX,
AlkB, Alms1a, Alp1, Alp12, Alp13, alph, alpha-Cat, alpha-Catr, alpha-Man-Ia, alpha-Man-Ib, alpha-Man-IIa, alpha-Man-IIb, alpha-Spec, alphaCOP, alphaSnap, alphaTub84B, alphaTub84D, Alr, Als2, alt, Amacr, AMPdeam, Amph, AMPKalpha, amrt,
Amt, Amun, amx, ana1, ana2, ana3, Ance, Ance-4, anchor, angel, Ank2, Ankle2, Ankrd49, anox, Anp, Ant2, AnxB11, AnxB9, AP-1-2beta, AP-1gamma, AP-1mu, AP-2alpha, AP-2mu, AP-2sigma, Apc,
APC10, Apc2, APC4, ApepP, aph-1, aPKC, Apl, app, APP-BP1, Aprt, Aps, apt, Apt1, Aptx, AQP, aralar1, Arc42, Archease, Arf1, Arf4, Arf6, ArfGAP1, ArfGAP3, Arfip, Arfrp1,
Argk1, Argk2, Argl, Arglu1, ArgRS, ArgRS-m, ari-1, ari-2, Arl2, Arl4, Arl5, Arl6IP1, Arl8, arm, armi, Arms, Arp1, Arp10, Arp2, Arp3, Arp5, Arp53D, Arp6, Arpc1, Arpc2,
Arpc3A, Arpc3B, arr, Arr2, Ars2, Art1, Art3, Art4, Art8, Arts, Arv1, Asator, Asciz, asf1, ash2, Ask1, asl, AsnRS, AsnRS-m, AsnS, asp, Asph, ASPP, AspRS, AspRS-m,
asrij, asRNA:CR42254, ast, AstA, asun, Asx, Atac1, Atac2, Atac3, Atat, Atet, Atf3, Atf6, Atg1, Atg13, Atg14, Atg16, Atg17, Atg18a, Atg18b, Atg2, Atg3, Atg4a, Atg5, Atg6,
Atg8a, Atg9, ath, atl, atms, ATP6AP2, ATP7, ATP8A, Atpalpha, ATPCL, ATPsynbeta, ATPsynCF6, ATPsynD, ATPsyndelta, ATPsynE, ATPsynF, ATPsynG, ATPsynO, Atu, Atx2, Atxn7, aurA, aurB, aus, aux,
ave, Aven, awd, Axn, Axs, Axud1, az2, B4, B52, B9d1, babo, Bacc, baf, bai, Baldspot, ball, bam, Bap170, Bap55, Bap60, barc, barr, baz, bbc, bbg,
BBS1, bc10, bcd, bchs, BCL7-like, bcn92, Bcs1, bdg, Bdp1, bdwf, BEAF-32, beat-IIIc, bel, Bem46, ben, Bet1, Bet3, Bet5, beta-Man, beta-PheRS, beta3GalTII, beta4GalNAcTA, beta4GalNAcTB, beta4GalT7, betaCOP,
betaGlu, betaTub85D, Bgb, bgcn, Bhmt, BI-1, bic, BicD, Bicra, bif, BigH1, bigmax, Bin1, bin3, bisc, Bka, Blm, Blos1, Blos3, Blos4, blp, blw, Bmcp, bmm, BNIP3,
bnl, boca, bocks, BOD1, Boh2, boi, bon, bonsai, Boot, bora, BORCS5, BORCS6, borr, botv, BoYb, Br140, brat, Brd7-9, Bre1, Brf, Brms1, brn, Bro, Brr2, Bruce,
brv3, BRWD3, brwl, bs, bsd, Bsg, bsk, BTBD9, BtbVII, BthD, Btk, btn, Btnd, btz, Bub1, Bub3, BubR1, Buffy, bug, BuGZ, Bulli, bun, bur, bves, bwa,
Bx, Bx42, bys, c(2)M, c(3)G, c11.1, C3G, ca, cactin, Caf1-180, Caf1-55, cag, CAH3, CalpA, CalpC, Calr, Cals, caly, Cam, CaMKI, CaMKII, Camp, cana, CanB2, Cand1,
CAP, Cap-D2, Cap-D3, Cap-G, Cap-H2, Caper, Capr, capt, car, CASK, casp, Cat, cathD, Catsup, cav, Cbl, Cbp20, Cbs, cbt, Ccdc114, CCDC53, Ccdc58, Cchl, Ccm3, CCT1,
CCT2, CCT3, CCT4, CCT5, CCT6, CCT7, CD98hc, CDase, Cdc14, Cdc16, Cdc27, Cdc2rk, Cdc37, Cdc42, Cdc50, Cdc7, Cdep, CdGAPr, cdi, Cdk1, Cdk12, Cdk2, CDK2AP1, Cdk4, Cdk5,
Cdk5alpha, Cdk7, Cdk9, cdm, Cds, CecA1, Ced-12, ced-6, Cen, CenB1A, CenG1A, Cenp-C, Cep135, Cep97, cer, Cerk, cert, cerv, Cf2, Cfp1, Cftr, cg, CG10011, CG10026, CG10038,
CG10055, CG10068, CG10098, CG10132, CG10137, CG10147, CG10151, CG10165, CG10171, CG10195, CG10209, CG10214, CG1024, CG10254, CG10265, CG10274, CG10286, CG10321, CG10324, CG10333, CG10336, CG10338, CG10341, CG10347, CG10353,
CG10365, CG10366, CG10375, CG10383, CG10395, CG10405, CG10413, CG10418, CG10428, CG10431, CG10435, CG10444, CG10445, CG10462, CG10465, CG10466, CG10467, CG10470, CG10474, CG10492, CG10512, CG10516, CG10543, CG10555, CG10561,
CG10565, CG10576, CG10581, CG10584, CG10600, CG10602, CG10616, CG10621, CG10631, CG10638, CG10646, CG10660, CG10681, CG10731, CG10737, CG1074, CG10747, CG10764, CG10802, CG10803, CG10804, CG10809, CG10853, CG10859, CG10863,
CG10866, CG10874, CG10898, CG1090, CG10903, CG10907, CG10914, CG10916, CG10931, CG10934, CG10939, CG10943, CG10948, CG10949, CG10958, CG10959, CG10973, CG10979, CG10984, CG11007, CG1103, CG11030, CG11035, CG1105, CG11050,
CG11052, CG11076, CG11089, CG11095, CG11109, CG11110, CG11122, CG11123, CG11125, CG11127, CG1113, CG11134, CG11141, CG11151, CG1116, CG11164, CG11168, CG11170, CG11178, CG11200, CG11247, CG11248, CG11257, CG11263, CG11300,
CG11309, CG11333, CG11334, CG11342, CG11357, CG11362, CG11396, CG11398, CG11403, CG11414, CG1142, CG11436, CG11444, CG11454, CG11456, CG11474, CG11504, CG11537, CG11560, CG11562, CG11563, CG11583, CG11586, CG11590, CG11593,
CG11596, CG11597, CG11601, CG1161, CG11617, CG11638, CG11655, CG11656, CG11658, CG11674, CG11679, CG11695, CG11696, CG11699, CG11710, CG1172, CG11723, CG11737, CG11756, CG11771, CG11779, CG11786, CG11788, CG11790, CG11791,
CG11808, CG11815, CG11825, CG11837, CG11839, CG11843, CG11854, CG11857, CG11858, CG11882, CG11883, CG11885, CG11906, CG11920, CG11927, CG11961, CG11964, CG11970, CG11975, CG11980, CG11983, CG11986, CG11999, CG12010, CG12012,
CG12016, CG12020, CG12024, CG12025, CG12054, CG12056, CG12057, CG12065, CG12081, CG12084, CG12091, CG12093, CG12096, CG12099, CG12104, CG12106, CG12107, CG12112, CG12115, CG12118, CG12121, CG12123, CG12128, CG12129, CG12134,
CG12155, CG12159, CG12170, CG12171, CG12182, CG12194, CG12204, CG12213, CG12219, CG12236, CG12237, CG12241, CG12253, CG12259, CG12279, CG12288, CG12290, CG12299, CG12301, CG12316, CG12320, CG12321, CG12325, CG12343, CG1236,
CG12374, CG12379, CG12384, CG1239, CG12391, CG12395, CG12499, CG12520, CG12522, CG12560, CG12576, CG12608, CG12617, CG1265, CG12659, CG12698, CG12702, CG1271, CG12713, CG1273, CG12730, CG12744, CG12746, CG1275, CG12766,
CG12795, CG12811, CG12818, CG12826, CG12849, CG12851, CG12857, CG12863, CG12868, CG12877, CG12883, CG12895, CG12896, CG12920, CG12926, CG12929, CG12935, CG12942, CG12945, CG12948, CG12974, CG12991, CG13001, CG13005, CG13014,
CG13016, CG13018, CG13028, CG13032, CG1307, CG13081, CG13084, CG13085, CG13086, CG13088, CG1309, CG13096, CG13097, CG13123, CG13148, CG13151, CG13154, CG1316, CG1317, CG13175, CG13177, CG13185, CG13204, CG13220, CG13295,
CG13313, CG13319, CG13326, CG13339, CG13344, CG13360, CG13364, CG13365, CG13367, CG13373, CG13380, CG13384, CG13390, CG13392, CG13398, CG1344, CG13458, CG13465, CG13484, CG13501, CG13531, CG1354, CG13560, CG13585, CG13599,
CG1360, CG13601, CG13603, CG13609, CG13623, CG13625, CG13627, CG13630, CG13667, CG13671, CG13690, CG13692, CG13694, CG13698, CG1371, CG13742, CG13751, CG13760, CG13771, CG13775, CG13784, CG13813, CG13829, CG13850, CG13876,
CG13887, CG13896, CG13901, CG13907, CG13919, CG13920, CG13926, CG13937, CG13949, CG13955, CG13970, CG13994, CG14005, CG14036, CG14043, CG14052, CG1407, CG14074, CG14079, CG14100, CG14102, CG14104, CG14130, CG1416, CG14174,
CG1418, CG14182, CG14183, CG14207, CG14210, CG14220, CG14229, CG14252, CG14270, CG14275, CG14285, CG14286, CG14312, CG14314, CG14322, CG14324, CG14326, CG14339, CG14341, CG14352, CG1440, CG14408, CG14411, CG14414, CG14434,
CG14435, CG14440, CG14441, CG14442, CG14478, CG14480, CG14483, CG14488, CG14502, CG14511, CG14543, CG14545, CG14561, CG14563, CG14610, CG14613, CG14618, CG14621, CG1463, CG14641, CG14645, CG14646, CG14650, CG14657, CG14667,
CG14671, CG14683, CG14693, CG14694, CG14695, CG14696, CG14708, CG14710, CG14711, CG14712, CG14715, CG14721, CG14722, CG14757, CG14762, CG14764, CG14767, CG14770, CG14777, CG14778, CG14787, CG14795, CG14803, CG14805, CG14817,
CG14818, CG14839, CG14840, CG14841, CG1486, CG14860, CG14864, CG14879, CG14881, CG14882, CG14883, CG14893, CG14903, CG14907, CG1492, CG14931, CG14932, CG14965, CG14966, CG14968, CG14969, CG14971, CG14982, CG14983, CG14985,
CG14990, CG14995, CG15011, CG15012, CG15014, CG15027, CG15073, CG15083, CG15096, CG15098, CG15099, CG15107, CG15111, CG15117, CG15118, CG15120, CG1513, CG15141, CG15155, CG15160, CG15211, CG15213, CG1523, CG15237, CG15308,
CG15317, CG1532, CG15336, CG15343, CG15347, CG15356, CG15358, CG15362, CG15375, CG15386, CG15387, CG15390, CG1542, CG15432, CG15435, CG15439, CG1544, CG15443, CG15445, CG15456, CG15484, CG15514, CG15525, CG15530, CG15533,
CG15535, CG15536, CG15601, CG15643, CG15650, CG15653, CG15701, CG15706, CG15708, CG1571, CG15715, CG15717, CG15739, CG15742, CG15747, CG1575, CG15760, CG15771, CG1578, CG15784, CG15812, CG15814, CG1582, CG15824, CG15877,
CG15879, CG15891, CG15892, CG15908, CG15912, CG15914, CG15916, CG15922, CG15930, CG1598, CG1602, CG1603, CG1622, CG1628, CG1635, CG1636, CG1637, CG1640, CG1647, CG1648, CG1662, CG1663, CG1671, CG16711, CG16717,
CG16721, CG16736, CG16753, CG1677, CG16787, CG16790, CG16812, CG16863, CG16865, CG16868, CG16888, CG16890, CG16896, CG16903, CG16935, CG16952, CG16953, CG16957, CG16964, CG16972, CG16974, CG16985, CG16986, CG16989, CG17002,
CG17019, CG1703, CG17065, CG17068, CG17078, CG17127, CG17129, CG17139, CG17140, CG17141, CG17145, CG17147, CG17186, CG17187, CG17202, CG17207, CG17219, CG17221, CG17230, CG17233, CG17249, CG17260, CG17266, CG17271, CG17272,
CG17292, CG17294, CG17327, CG17328, CG17343, CG1737, CG1738, CG17385, CG17508, CG17568, CG17574, CG17598, CG17600, CG17612, CG17625, CG1764, CG17660, CG17681, CG17717, CG17721, CG17726, CG17734, CG17746, CG17754, CG17768,
CG17801, CG17806, CG17816, CG17834, CG17841, CG17855, CG17883, CG1789, CG17896, CG1792, CG17977, CG17985, CG17996, CG18004, CG18011, CG18048, CG18081, CG1812, CG18135, CG18170, CG18178, CG18213, CG1824, CG18249, CG18262,
CG1827, CG18273, CG18278, CG18324, CG18335, CG18336, CG18343, CG1840, CG18428, CG1847, CG18476, CG18508, CG18528, CG18536, CG18549, CG18596, CG18635, CG18659, CG18661, CG18731, CG18764, CG18766, CG18809, CG18870, CG1888,
CG1896, CG1902, CG1907, CG1910, CG1927, CG1941, CG1943, CG1951, CG1965, CG1983, CG1998, CG2003, CG2017, CG2059, CG2061, CG2063, CG2076, CG2082, CG2100, CG2116, CG2124, CG2126, CG2147, CG2162, CG2182,
CG2186, CG2201, CG2202, CG2211, CG2218, CG2224, CG2225, CG2246, CG2247, CG2258, CG2260, CG2310, CG2493, CG2519, CG2540, CG2604, CG2608, CG2617, CG2656, CG2680, CG2681, CG2685, CG2691, CG2694, CG2698,
CG2701, CG2712, CG2747, CG2765, CG2767, CG2790, CG2794, CG2812, CG2818, CG2852, CG2887, CG2889, CG2906, CG2909, CG2921, CG2924, CG2926, CG2931, CG2972, CG2991, CG2993, CG30001, CG30010, CG30015, CG30016,
CG30020, CG30022, CG30033, CG30046, CG30059, CG3008, CG30091, CG30094, CG30095, CG30096, CG30099, CG30100, CG30103, CG30105, CG30108, CG30109, CG30120, CG30122, CG30159, CG30161, CG30184, CG30195, CG3021, CG30278, CG3032,
CG30338, CG30344, CG30349, CG30379, CG3038, CG30380, CG30383, CG30389, CG30392, CG30394, CG30403, CG30414, CG30423, CG30427, CG30466, CG30467, CG30471, CG30484, CG30491, CG30496, CG30503, CG3061, CG3085, CG31021, CG3104,
CG3107, CG31100, CG31103, CG31106, CG31109, CG31111, CG31122, CG31125, CG31126, CG31141, CG31142, CG31156, CG31161, CG31195, CG31211, CG31220, CG31223, CG31224, CG31229, CG31248, CG31249, CG31251, CG31275, CG31278, CG31301,
CG31344, CG31347, CG31360, CG31365, CG31370, CG31381, CG31388, CG31406, CG31441, CG31454, CG31457, CG31460, CG3149, CG31493, CG31495, CG31510, CG31516, CG31522, CG31523, CG31542, CG31546, CG31548, CG31549, CG31550, CG3156,
CG31626, CG3163, CG31633, CG31635, CG31636, CG31637, CG31638, CG3165, CG31650, CG31674, CG3168, CG31688, CG31697, CG31698, CG31715, CG31717, CG31729, CG31743, CG31751, CG31759, CG3176, CG31776, CG31789, CG31793, CG31800,
CG31805, CG31807, CG3184, CG31855, CG31875, CG31898, CG31908, CG31915, CG31922, CG31955, CG31957, CG31974, CG31975, CG32022, CG32066, CG32075, CG32091, CG32095, CG32100, CG32102, CG32107, CG32112, CG32117, CG32147, CG32161,
CG32163, CG32176, CG32187, CG32195, CG32196, CG32202, CG32221, CG32225, CG3223, CG3224, CG32243, CG32249, CG3225, CG3226, CG32262, CG32263, CG32264, CG32267, CG32276, CG32278, CG32280, CG32281, CG32301, CG32305, CG32313,
CG32344, CG32354, CG32409, CG32425, CG32428, CG32436, CG32448, CG32452, CG32473, CG32483, CG32485, CG32486, CG3253, CG32533, CG32536, CG32537, CG32547, CG32554, CG32573, CG32576, CG32579, CG32590, CG32599, CG32638, CG32679,
CG32695, CG32706, CG32708, CG32767, CG32772, CG32801, CG3281, CG32813, CG32817, CG32832, CG32856, CG3294, CG33017, CG3308, CG3309, CG33090, CG33096, CG33107, CG33108, CG33111, CG33116, CG33155, CG33169, CG33170, CG33172,
CG33177, CG33181, CG33203, CG33217, CG33228, CG33229, CG33230, CG33257, CG33303, CG33331, CG33332, CG33339, CG3335, CG3337, CG33469, CG33474, CG33493, CG33506, CG33523, CG3356, CG3358, CG33632, CG33635, CG33647, CG33654,
CG33672, CG33679, CG3368, CG33695, CG33703, CG33774, CG33777, CG33783, CG33784, CG33791, CG33792, CG3386, CG33932, CG33964, CG33969, CG33981, CG33995, CG34005, CG34012, CG34015, CG3402, CG34021, CG34033, CG3407, CG3408,
CG34112, CG34116, CG34126, CG34130, CG34132, CG34133, CG34149, CG34150, CG34159, CG34163, CG34164, CG34174, CG34183, CG34194, CG34195, CG34199, CG3420, CG34200, CG34203, CG34214, CG34228, CG34229, CG34231, CG34232, CG34241,
CG34242, CG34250, CG34251, CG34253, CG34263, CG34277, CG34279, CG34288, CG34290, CG34296, CG34298, CG3430, CG34308, CG34310, CG34313, CG34315, CG34316, CG3434, CG34348, CG34355, CG3436, CG34376, CG34396, CG34408, CG34423,
CG34435, CG34447, CG3448, CG3500, CG3505, CG3511, CG3520, CG3527, CG3529, CG3534, CG3548, CG3552, CG3556, CG3558, CG3565, CG3566, CG3568, CG3587, CG3589, CG3594, CG3609, CG3618, CG3625, CG3626, CG3631,
CG3632, CG3634, CG3638, CG3651, CG3652, CG3662, CG3663, CG3698, CG3704, CG3719, CG3726, CG3732, CG3735, CG3740, CG3744, CG3760, CG3769, CG3776, CG3777, CG3792, CG3803, CG3808, CG3815, CG3823, CG3847,
CG3857, CG3860, CG3862, CG3902, CG3907, CG3909, CG3918, CG3919, CG3939, CG4020, CG4025, CG4036, CG4041, CG4045, CG4049, CG4069, CG4080, CG4098, CG4101, CG4119, CG4174, CG4198, CG4199, CG4210, CG42232,
CG42238, CG42239, CG42245, CG42258, CG42271, CG4230, CG42306, CG42336, CG42337, CG42340, CG42353, CG42360, CG42361, CG42362, CG42363, CG42371, CG42372, CG42374, CG42375, CG42376, CG4238, CG4239, CG42445, CG42455, CG42487,
CG42488, CG42518, CG42542, CG42553, CG42554, CG42556, CG42588, CG42615, CG42633, CG42637, CG4267, CG42671, CG42673, CG42674, CG42676, CG42699, CG42724, CG42741, CG42788, CG4281, CG4282, CG4287, CG4291, CG4293, CG4294,
CG43155, CG4318, CG4332, CG43367, CG4338, CG4360, CG4364, CG43693, CG43867, CG4390, CG4404, CG4424, CG4452, CG4455, CG4456, CG4459, CG4476, CG44774, CG44836, CG44838, CG4497, CG4502, CG4511, CG4537, CG4553,
CG4558, CG4565, CG4570, CG4572, CG4592, CG4593, CG4594, CG4596, CG4598, CG4615, CG4617, CG4619, CG4627, CG4645, CG4676, CG4678, CG4679, CG4686, CG4707, CG4743, CG4751, CG4766, CG4768, CG4789, CG4806,
CG4820, CG4822, CG4829, CG4853, CG4854, CG4860, CG4866, CG4872, CG4880, CG4884, CG4887, CG4896, CG4911, CG4927, CG4935, CG4942, CG4949, CG4951, CG4953, CG4957, CG4970, CG4972, CG4975, CG4984, CG5002,
CG5003, CG5004, CG5013, CG5021, CG5026, CG5033, CG5043, CG5065, CG5068, CG5080, CG5087, CG5098, CG5104, CG5112, CG5114, CG5116, CG5126, CG5131, CG5149, CG5157, CG5174, CG5180, CG5188, CG5191, CG5196,
CG5199, CG5214, CG5235, CG5245, CG5262, CG5273, CG5274, CG5276, CG5281, CG5290, CG5292, CG5339, CG5346, CG5355, CG5359, CG5376, CG5377, CG5382, CG5439, CG5445, CG5446, CG5466, CG5478, CG5498, CG5500,
CG5504, CG5510, CG5515, CG5516, CG5521, CG5532, CG5541, CG5543, CG5554, CG5555, CG5569, CG5592, CG5641, CG5646, CG5653, CG5664, CG5665, CG5674, CG5704, CG5707, CG5715, CG5721, CG5726, CG5727, CG5731,
CG5742, CG5746, CG5757, CG5758, CG5762, CG5767, CG5770, CG5793, CG5808, CG5815, CG5823, CG5828, CG5854, CG5861, CG5877, CG5885, CG5886, CG5895, CG5902, CG5913, CG5916, CG5934, CG5938, CG5946, CG5953,
CG5973, CG5986, CG6000, CG6005, CG6015, CG6023, CG6028, CG6051, CG6073, CG6083, CG6094, CG6136, CG6153, CG6154, CG6171, CG6178, CG6180, CG6191, CG6195, CG6204, CG6230, CG6236, CG6254, CG6276, CG6293,
CG6294, CG6299, CG6310, CG6324, CG6325, CG6340, CG6345, CG6398, CG6409, CG6418, CG6420, CG6426, CG6428, CG6454, CG6465, CG6470, CG6479, CG6484, CG6511, CG6550, CG6553, CG6565, CG6567, CG6574, CG6583,
CG6592, CG6607, CG6610, CG6621, CG6650, CG6652, CG6654, CG6664, CG6674, CG6678, CG6683, CG6685, CG6686, CG6689, CG6693, CG6695, CG6700, CG6701, CG6707, CG6712, CG6724, CG6726, CG6729, CG6761, CG6766,
CG6770, CG6785, CG6788, CG6805, CG6813, CG6833, CG6845, CG6885, CG6908, CG6923, CG6927, CG6928, CG6933, CG6937, CG6951, CG6966, CG6983, CG6984, CG7006, CG7011, CG7029, CG7044, CG7049, CG7054, CG7065,
CG7071, CG7083, CG7101, CG7110, CG7115, CG7130, CG7133, CG7137, CG7139, CG7156, CG7168, CG7182, CG7194, CG7201, CG7202, CG7208, CG7215, CG7218, CG7220, CG7227, CG7231, CG7239, CG7246, CG7255, CG7272,
CG7275, CG7276, CG7289, CG7326, CG7332, CG7341, CG7367, CG7369, CG7370, CG7376, CG7379, CG7384, CG7394, CG7407, CG7430, CG7457, CG7483, CG7484, CG7488, CG7492, CG7506, CG7518, CG7519, CG7523, CG7536,
CG7546, CG7550, CG7564, CG7565, CG7600, CG7611, CG7627, CG7632, CG7639, CG7646, CG7650, CG7655, CG7656, CG7668, CG7685, CG7692, CG7694, CG7728, CG7737, CG7739, CG7741, CG7745, CG7747, CG7755, CG7766,
CG7785, CG7789, CG7791, CG7798, CG7800, CG7824, CG7829, CG7840, CG7841, CG7849, CG7857, CG7872, CG7878, CG7879, CG7881, CG7889, CG7903, CG7920, CG7943, CG7950, CG7963, CG7966, CG7985, CG7987, CG7997,
CG8003, CG8010, CG8031, CG8032, CG8036, CG8042, CG8043, CG8046, CG8051, CG8060, CG8064, CG8067, CG8079, CG8086, CG8093, CG8097, CG8128, CG8135, CG8136, CG8142, CG8149, CG8155, CG8159, CG8173, CG8176,
CG8187, CG8188, CG8191, CG8195, CG8202, CG8204, CG8206, CG8209, CG8230, CG8237, CG8243, CG8245, CG8249, CG8272, CG8281, CG8298, CG8300, CG8301, CG8312, CG8314, CG8319, CG8320, CG8321, CG8323, CG8326,
CG8360, CG8369, CG8372, CG8379, CG8389, CG8399, CG8401, CG8405, CG8407, CG8414, CG8435, CG8441, CG8460, CG8461, CG8468, CG8475, CG8478, CG8490, CG8507, CG8516, CG8520, CG8526, CG8531, CG8545, CG8547,
CG8569, CG8578, CG8611, CG8613, CG8617, CG8635, CG8642, CG8671, CG8675, CG8677, CG8679, CG8728, CG8765, CG8768, CG8777, CG8778, CG8788, CG8818, CG8833, CG8834, CG8837, CG8839, CG8841, CG8858, CG8860,
CG8861, CG8892, CG8915, CG8924, CG8925, CG8927, CG8939, CG8944, CG8950, CG8993, CG9003, CG9004, CG9008, CG9018, CG9030, CG9044, CG9062, CG9067, CG9068, CG9084, CG9107, CG9114, CG9132, CG9135, CG9147,
CG9150, CG9154, CG9166, CG9175, CG9213, CG9215, CG9222, CG9231, CG9240, CG9257, CG9281, CG9286, CG9288, CG9304, CG9328, CG9330, CG9344, CG9356, CG9360, CG9391, CG9393, CG9396, CG9399, CG9406, CG9410,
CG9426, CG9427, CG9436, CG9467, CG9471, CG9485, CG9515, CG9536, CG9577, CG9578, CG9581, CG9590, CG9593, CG9609, CG9626, CG9641, CG9646, CG9663, CG9667, CG9674, CG9705, CG9706, CG9727, CG9752, CG9775,
CG9776, CG9784, CG9795, CG9799, CG9801, CG9837, CG9839, CG9849, CG9855, CG9875, CG9886, CG9902, CG9917, CG9919, CG9921, CG9933, CG9945, CG9951, CG9961, CG9967, CG9986, CG9988, CG9992, cGlr2, Charon,
chas, chb, Chc, Chchd2, Chchd3, Chd1, Chd3, Chd64, CheA29a, CheB93a, cher, Chi, chic, chico, chif, chk, ChLD3, Chmp1, chn, CHOp24, Chrac-14, Chro, Cht11, Cht8, Ciao1,
CIAPIN1, cib, cic, cin, Cirl, ck, Cka, CkIalpha, CkIIalpha-i1, CkIIalpha-i3, CkIIbeta, CkIIbeta2, ckn, Cks30A, Cks85A, cl, Clamp, Clbn, Clc, ClC-b, ClC-c, Clic, CLIP-190, Cln7, clos,
Clp, CLS, clu, cm, cmet, Cmpk, Cmtr1, cn, cN-IIIB, Cnb, CNBP, cnc, Cnep1r2, cni, cnir, cnn, cno, Cnot4, CNPYb, Coa7, Coa8, Cog1, Cog6, coil, cold,
colt, comt, cona, Cont, conv, Coprox, Coq2, Coq4, Coq6, Coq8, Coq9, cora, CoRest, coro, corolla, Cortactin, cos, Cox10, Cox11, Cox17, COX4, COX4L, COX5A, COX5B, COX6B,
COX7A, COX7AL, COX7AL2, COX7B, COX7C, Cp110, Cp190, cpa, cpb, Cpes, Cpr, Cpr30F, Cpr47Ee, Cpr49Ae, Cpr60D, Cpr62Ba, Cpr65Ec, Cpr73D, Cpsf100, Cpsf160, Cpsf6, CR14117, CR15345, CR30374, CR30409,
CR31958, Crag, crb, crc, CrebB, Creld, CRIF, crim, crm, CRMP, crok, CROT, crp, crq, Cse1, Csk, CSN3, CSN5, CSN6, CSN7, CSN8, Csp, CstF50, CstF64, csul,
csw, CtBP, CTCF, Ctf4, Cth, Ctl2, ctp, Ctr1A, Ctr1B, Ctr9, CtsB, CtsF, CtsK1, CtsK2, CtsL1, Ctu1, Ctu2, cu, Cubn2, cue, cuff, Cul1, Cul2, Cul3, Cul4,
Cul5, Cul6, cup, Cwc25, cyc, CycA, CycB, CycB3, CycC, CycD, CycE, CycG, CycH, CycJ, CycK, CycT, CycY, Cyfip, CYLD, Cyp1, cyp33, Cyp40, Cyp4d14, Cyp4d2, Cyp4e2,
Cyp6a20, Cyp6a22, Cyp6a9, Cyp6g1, Cyp6u1, Cyp6v1, Cyp9f2, CysRS, cyst, Cyt-b5, Cyt-c1, D1, D12, D2hgdh, d4, DAAM, Daao1, Dab, dachs, Dad, Dad1, daed, dah, dao, dap,
Dap160, dare, Dark, Daxx, Dbct, dbe, dbo, Dbp21E2, Dbp45A, Dci, dco, DCP1, DCP2, Dcps, Dcr-2, DCTN1-p150, DCTN2-p50, DCTN4-p62, DCTN5-p25, DCTN6-p27, Dd, Ddx1, Ddx56, Deaf1, Debcl,
defl, Dek, del, deltaCOP, Den1, DENR, Der-1, Der-2, Dera, Desat1, Desat2, Det, Df31, Dg, Dgat2, Dgkepsilon, dgo, Dgp-1, dgrn, dgt1, dgt2, dgt3, dgt4, dgt6, Dh44,
Dhc36C, Dhc64C, dhd, Dhdds, Dhfr, Dhit, DhpD, Dhps, Dhx15, dia, Diap1, Diap2, didum, Diedel, dila, Dim1, Dip-B, Dip-C, DIP1, DIP2, Dis3, Dis3l2, disp, DJ-1alpha, dl,
Dlc90F, dlg1, Dlg5, Dlic, Dlip1, Dlip2, Dlip3, Dlish, dlp, dlt, dmGlut, dmpd, dmrt93B, dmt, Dmtn, DnaJ-1, DNAlig1, DNAlig4, dnd, dnt, Dnz1, Doa, dob, dock, dod,
Dok, Dolk, dom, dome, dop, dor, Dora, dos, Dp, Dp1, dpa, Dpck, DPCoAC, Dph1, Dph2, Dph3, Dph4, Dph5, Dpit47, Dpm1, Dpm2, Dpm3, DppIII, dpr14, dpr19,
dpr2, dpr6, Dpy-30L1, Drak, Drat, Dredd, Dref, Drep1, Drep2, Drice, drk, Droj2, Dronc, drongo, drosha, Drp1, drpr, Drsl1, Drsl6, dsd, dsh, Dso2, Dsor1, Dsp1, Dtd,
dtn, dtr, Duba, DUBAI, dup, Dus4, dUTPase, dwg, dx, Dyb, E(bx), E(Pc), e(r), E(var)3-9, e(y)2, e(y)2b, e(y)3, E(z), E23, E2f1, E2f2, ea, Eaf, Eaf6, ear,
eas, east, Eato, Eb1, ebd1, ebd2, ebi, ec, Echs1, eco, EcR, ECSIT, Edc3, Edem1, Edem2, EDTP, eEF1alpha2, eEF1beta, eEF1delta, eEF1gamma, eEF2, eEFSec, Efa6, eff, Efr

Transcription factor: Myb (Myb oncogene-like)
